Regulon: MdcY regulon
Species: Dechloromonas aromatica RCB
Database: RegPrecise 3
Biological process: Malonate metabolism
Regulator family: GntR/Others
Regulator locus tag: Daro_4024
Regulog: MdcY - Various betaproteobacteria
Regulator type: Transcription factor
Size: 12 genes in 2 operons
Method: comparative genomics reconstruction; positions are relative to the first gene's start codon

Regulated operons:
- mdcY. Sites: TTGTATTCAT at -70 (score 4.1); GTGTATACAA at -49 (score 5). Genes: mdcY (Daro_4024): Transcriptional regulator of malonate metabolism, GntR family.
- matP-matQ-matM-mdcA-mdcC-mdcD-mdcE-mdcG-mdcB-mdcH-Daro_4013. Sites: TTGTATACAC at -125 (score 5); ATGAATACAA at -104 (score 4.1). Genes: matP (Daro_4023): TRAP malonate transporter, periplasmic subunit; matQ (Daro_4022): TRAP malonate transporter, small permease subunit; matM (Daro_4021): TRAP malonate transporter, large permease subunit; mdcA (Daro_4020): Malonate decarboxylase alpha subunit; mdcC (Daro_4019): Malonate decarboxylase delta subunit; mdcD (Daro_4018): Malonate decarboxylase beta subunit; mdcE (Daro_4017): Malonate decarboxylase gamma subunit; mdcG (Daro_4016): Phosphoribosyl-dephospho-CoA transferase (EC 2.7.7.-); mdcB (Daro_4015): Triphosphoribosyl-dephospho-CoA synthetase (EC 2.7.8.25); mdcH (Daro_4014): Malonyl CoA acyl carrier protein transacylase (EC 2.3.1.39); Daro_4013: Protein of unknown function DUF81, putative permease.
